Regulon: LexA2 regulon
Species: Pseudomonas syringae pv. tomato str. DC3000
Database: RegPrecise 3
Biological process: SOS response
Effector: DNA damage
Regulator family: LexA
Regulator locus tag: PSPTO2792
Regulog: LexA2 - Pseudomonadaceae
Regulator type: Transcription factor
Regulation mode: repressor
Size: 4 genes in 1 operons
Method: comparative genomics reconstruction; positions are relative to the first gene's start codon

Regulated operons:
Operon lexA2-imuA-imuB-dnaE2
  Site: GAGTACAAATGTACTC at -17 (score 6.8)
  lexA2 (PSPTO2792): SOS-response repressor and protease LexA (EC 3.4.21.88)
  imuA (PSPTO2793): RecA/RadA recombinase
  imuB (PSPTO2794): DNA polymerase-like protein PA0670
  dnaE2 (PSPTO2795): DNA polymerase III alpha subunit (EC 2.7.7.7)
